Caption: Simplified pathway system of sphingolipid biosynthesis and usage in yeast. Sphingolipid biosynthesis is initiated with the condensation of palmitoyl-CoA and serine, leading to 3-ketodihydrosphingosine, which is quickly converted into dihydrosphingosine, the first simple sphingolipid in the pathway. Dihydrosphingosine is the starting point for five other key sphingolipids, namely dihydroceramide, dihydrosphingosine 1-phosphate, phytosphingosine, phytoceramide, and phytosphingosine 1-phosphate, which regulate each other’s production and degradation extensively. The system has two exit routes. One is the formation of complex sphingolipids, which become parts of membranes, and the other is the remodeling pathway, which recycles sphingolipids. When heat stress is applied, the six key sphingolipids exhibit strong dynamic changes in concentration. Recordings of these responses over 30 minutes following a shift in temperature serve as our time course data. Pertinent enzymes are shown in italics. Further details are available in [,,,].
Paper: Canonical Modeling of the Multi-Scale Regulation of the Heat Stress Response in Yeast. Luis L. Fonseca, et al. Metabolites. 2012 Mar;2(1):221-241. PMC3901190, F4
Pathway figure: Simplified pathway system of sphingolipid biosynthesis and usage in yeast
